# L-threonine:[L-threonyl-carrier protein] ligase (AMP-forming)
KEGG reaction R12774

[Equation]
ATP + L-Threonine + Peptidyl-carrier protein <=> AMP + Diphosphate + L-Threonyl-[L-threonyl-carrier protein]

[Compounds]
  ATP (C00002, C10H16N5O13P3)
  Diphosphate (C00013, H4P2O7)
  AMP (C00020, C10H14N5O7P)
  L-Threonine (C00188, C4H9NO3)
  Peptidyl-carrier protein (C21097, HSR)
  L-Threonyl-[L-threonyl-carrier protein] (C21976, C4H8NO2R)

[Enzymes]
  L-threonine---[L-threonyl-carrier protein] ligase (EC 6.2.1.70)

[Comment]
  two-step reaction (see R12772+R12773)

[Cross-references]
  RHEA: 61691
